MNXR185615: dehydroascorbate reductase

Reaction: NADP(+) (MNXM5) + L-ascorbate (MNXM727871) = NADPH (MNXM738702)
Not balanced or not checked.
Compounds:
- NADP(+) (MNXM5; chebi:58349), C21H25N7O17P3, charge -3, SMILES NC(=O)C1=CC=C[N+]([C@@H]2O[C@H](COP(=O)([O-])OP(=O)([O-])OC[C@H]3O[C@@H](N4C=NC5=C4N=CN=C5N)[C@H](OP(=O)([O-])[O-])[C@@H]3O)[C@@H](O)[C@H]2O)=C1
- L-ascorbate (MNXM727871; chebi:38290), C6H7O6, charge -1, SMILES O=C1O[C@H]([C@@H](O)CO)C([O-])=C1O
- NADPH (MNXM738702; chebi:57783), C21H26N7O17P3, charge -4, SMILES NC(=O)C1=CN([C@@H]2O[C@H](COP(=O)([O-])OP(=O)([O-])OC[C@H]3O[C@@H](N4C=NC5=C4N=CN=C5N)[C@H](OP(=O)([O-])[O-])[C@@H]3O)[C@@H](O)[C@H]2O)C=CC1

The same reaction in each source database:
- ModelSEED rxn44240 (dehydroascorbate reductase): NADP + L-Ascorbate = NADPH
